MNXR167549: reaction in the MetaNetX namespace

Reaction: a 1,2-diacyl-sn-glycero-3-phosphoethanolamine (MNXM1108118) [side 1] = a 1,2-diacyl-sn-glycero-3-phosphoethanolamine (MNXM1108118) [side 2]
Mass and charge balanced. Transport between compartments.

The same reaction in each source database:
- Rhea 38895: a 1,2-diacyl-sn-glycero-3-phosphoethanolamine(in) = a 1,2-diacyl-sn-glycero-3-phosphoethanolamine(out)
